Menaquinone biosynthesis in Neisseria meningitidis serogroup A / serotype 4A (strain DSM 15465 / Z2491)

Class: Quinol/quinone metabolism

Sub-pathway: menaquinol from 1,4-dihydroxy-2-naphthoate
Step 2 of 2: Ubiquinone/menaquinone biosynthesis C-methyltransferase UbiE, gene ubiE (NMA0956), UniProt Q9JV83, EC 2.1.1.163, 2.1.1.201
  a 2-demethylmenaquinol + S-adenosyl-L-methionine = a menaquinol + S-adenosyl-L-homocysteine + H(+) [RHEA:42640]
  a 2-methoxy-6-(all-trans-polyprenyl)benzene-1,4-diol + S-adenosyl-L-methionine = a 5-methoxy-2-methyl-3-(all-trans-polyprenyl)benzene-1,4-diol + S-adenosyl-L-homocysteine + H(+) [RHEA:28286]
  Function: Methyltransferase required for the conversion of demethylmenaquinol (DMKH2) to menaquinol (MKH2) and the conversion of 2-polyprenyl-6-methoxy-1,4-benzoquinol (DDMQH2) to 2-polyprenyl-3-methyl-6-methoxy-1,4-benzoquinol (DMQH2).
  Evidence for the pathway: by sequence model
